DRD4: pathway-derived functional interactions
Reactome functional interaction network. Organism: Homo sapiens.

DRD4 is acted on by [catalysis] GRK1, GRK2, GRK3, GRK4, GRK5, GRK6, GRK7.
DRD4 is functionally linked, without direction, to [same complex, shared input] ARRB1, ARRB2, GNAI1, GNAI2, GNAI3, GNAO1, GNAT3, GNB1, GNG10, GNG12, GNG13, GNG2, GNG3, GNG4, GNG5, GNG7, GNG8, GNGT1, GNGT2.
DRD4 is inhibited by (-) [inhibition] GPSM1, GPSM3.